ZNF292: pathway-derived functional interactions
Reactome functional interaction network. Organism: Homo sapiens.

- ZNF292 is acted on by [expression control] ATF3, E2F6, MAX, NFE2, TCF7L2, USF1, USF2.